Pathway figure: Relationship Among Intestinal Bacteria, Vitamin K and Response of Vitamin K Antagonist: A Review of Evidence and Potential Mechanism
Paper: The Relationship Among Intestinal Bacteria, Vitamin K and Response of Vitamin K Antagonist: A Review of Evidence and Potential Mechanism. Han Yan, et al. Front Med (Lausanne). 2022;9:829304. PMC9058076, F1

Caption: The source of vitamin K and the pharmacodynamic pathway of vitamin K antagonist. MKn, menaquinone, n is the number of isoprenoid units; GGCX, the gamma-glutamyl carboxylase enzyme; VKOR, vitamin K epoxide reductase. The figure was drawing by Microsoft PowerPoint 2016, and the materials were provided by Figdraw (www.figdraw.com).
